calcitonin receptor
KEGG ortholog K04576
Symbol: CALCR

## Pathways
- Neuroactive ligand-receptor interaction (map04080)
- Hormone signaling (map04081)
- Osteoclast differentiation (map04380)

## Diseases
- Osteoporosis (H01593)

## Functional classification
- KEGG Orthology (KO) > Brite Hierarchies > Protein families: signaling and cellular processes > G protein-coupled receptors
- G protein-coupled receptors > Secretin receptor family > Calcium-regulating peptide > Calcitonin

## Genes in model organisms
- Homo sapiens (human): CALCR
- Mus musculus (house mouse): Calcr
- Rattus norvegicus (rat): Calcr
- Danio rerio (zebrafish): calcr

## Cross-references
- GO: 0004948
- TC: 9.A.14.4.1

## References
- Nishikawa T et al. A novel calcitonin receptor gene in human osteoclasts from normal bone marrow. FEBS Lett 458:409-14 (1999) doi:10.1016/S0014-5793(99)01176-X
